Category: Brain Infarction
Organism: Homo sapiens
Source: DisGeNet, disease

Members (5):
CYBB, FGF2, GPR17, PLAT, SIRT1